Tetracycline biosynthesis
KEGG reference pathway map00253
Class: Metabolism > Metabolism of terpenoids and polyketides

Tetracyclines are aromatic polyketide antibiotics produced by Streptomyces species via type II polyketide synthases (PKSs). Tetracyclines contain a linear tetracyclic skeleton, which is formed from a malonamate starter unit and malonyl-CoA extender units through a common polyketide pathway. This diagram shows biosynthesis of naturally occurring tetracyclines (tetracycline, oxytetracycline and chlortetracycline) via a common intermediate anhydrotetracycline.

Tetracycline/oxytetracycline biosynthesis, pretetramide => tetracycline/oxytetracycline (module M00780):
(1) Pretetramid => 6-Methylpretetramide. Reaction R09189: S-Adenosyl-L-methionine + Pretetramid <=> S-Adenosyl-L-homocysteine + 6-Methylpretetramide [EC 2.1.1.-]. Catalysed by C-methyltransferase (oxyF, K14251).
(2) 6-Methylpretetramide => 4-Hydroxy-6-methylpretetramide. Reaction R05463: 6-Methylpretetramide + NADPH + Oxygen + H+ <=> 4-Hydroxy-6-methylpretetramide + NADP+ + H2O [EC 1.14.13.232]. Catalysed by 6-methylpretetramide 4-monooxygenase (oxyE, K14253).
(3) 4-Hydroxy-6-methylpretetramide => 4-Keto-anhydrotetracycline. Reaction R05462: 4-Hydroxy-6-methylpretetramide + NADPH + Oxygen + H+ <=> 4-Keto-anhydrotetracycline + NADP+ + H2O [EC 1.14.13.233]. Catalysed by 6-methylpretetramide 4-monooxygenase / 4-hydroxy-6-methylpretetramide 12a-monooxygenase (oxyL, K14252).
  Alternative to steps 2-3: 6-Methylpretetramide => 4-Keto-anhydrotetracycline. Reaction R09190: 6-Methylpretetramide + 2 NADPH + 2 H+ + 2 Oxygen <=> 4-Keto-anhydrotetracycline + 2 NADP+ + 2 H2O [EC 1.14.13.232, 1.14.13.233]. Catalysed by 6-methylpretetramide 4-monooxygenase / 4-hydroxy-6-methylpretetramide 12a-monooxygenase (oxyL, K14252).
(4) Reaction R09197: 4-Keto-anhydrotetracycline <=> 4-Amino-anhydrotetracycline. Catalysed by aminotransferase (oxyQ, K14254).
(5) 4-Amino-anhydrotetracycline => Anhydrotetracycline. Reaction R09191: 4-Amino-anhydrotetracycline + 2 S-Adenosyl-L-methionine <=> Anhydrotetracycline + 2 S-Adenosyl-L-homocysteine [EC 2.1.1.335]. Catalysed by 4-amino-anhydrotetracycline N4-methyltransferase (oxyT, ctcO, K14255).
(6) Anhydrotetracycline => 5a,11a-Dehydrotetracycline. Reaction R04060: Anhydrotetracycline + Oxygen + NADPH + H+ <=> 5a,11a-Dehydrotetracycline + NADP+ + H2O [EC 1.14.13.38]. Catalysed by anhydrotetracycline 6-monooxygenase / 5a,11a-dehydrotetracycline 5-monooxygenase (oxyS, cts8, K14256).
(7) 5a,11a-Dehydrotetracycline => Tetracycline. Reaction R05459: Tetracycline + Coenzyme F420 <=> 5a,11a-Dehydrotetracycline + Reduced coenzyme F420 [EC 1.3.98.4]. Catalysed by 5a,11a-dehydrotetracycline reductase (oxyR, ctcR, K21301).
(8) From the product of step 6: 5a,11a-Dehydrotetracycline => 5a,11a-Dehydrooxytetracycline. Reaction R09198: 5a,11a-Dehydrotetracycline + NADPH + H+ + Oxygen <=> 5a,11a-Dehydrooxytetracycline + NADP+ + H2O [EC 1.14.13.234]. Catalysed by anhydrotetracycline 6-monooxygenase / 5a,11a-dehydrotetracycline 5-monooxygenase (oxyS, cts8, K14256).
(9) 5a,11a-Dehydrooxytetracycline => Oxytetracycline. Reaction R09192: Oxytetracycline + Coenzyme F420 <=> 5a,11a-Dehydrooxytetracycline + Reduced coenzyme F420 [EC 1.3.98.4]. Catalysed by 5a,11a-dehydrotetracycline reductase (oxyR, ctcR, K21301).

Chlortetracycline biosynthesis, pretetramide => chlortetracycline (module M00823):
(1) Pretetramid => 6-Methylpretetramide. Reaction R09189 (oxyF), as in step 1 of module M00780.
(2) 6-Methylpretetramide => 4-Hydroxy-6-methylpretetramide. Reaction R05463 (oxyE), as in step 2 of module M00780.
(3) 4-Hydroxy-6-methylpretetramide => 4-Keto-anhydrotetracycline. Reaction R05462 (oxyL), as in step 3 of module M00780.
  Alternative to steps 2-3: 6-Methylpretetramide => 4-Keto-anhydrotetracycline. Reaction R09190 (oxyL), as in the alternative to steps 2-3 of module M00780.
(4) 4-Keto-anhydrotetracycline => 4-Amino-anhydrotetracycline. Reaction R09197 (oxyQ), as in step 4 of module M00780.
(5) 4-Amino-anhydrotetracycline => Anhydrotetracycline. Reaction R09191 (oxyT), as in step 5 of module M00780.
(6) Anhydrotetracycline => 5a,11a-Dehydrotetracycline. Reaction R04060 (oxyS), as in step 6 of module M00780.
(7) 5a,11a-Dehydrotetracycline => Tetracycline. Reaction R05459 (oxyR), as in step 7 of module M00780.
(8) Tetracycline => Chlortetracycline. Reaction R11478: Tetracycline + FADH2 + Cl- + Oxygen + H+ <=> Chlortetracycline + FAD + 2 H2O [EC 1.14.19.49]. Catalysed by tetracycline 7-halogenase / FADH2 O2-dependent halogenase (ctcP, cts4, K14257).

Further reactions:
  Tetracycline => 11a-Hydroxytetracycline. Reaction R11449: Tetracycline + NADPH + H+ + Oxygen <=> 11a-Hydroxytetracycline + NADP+ + H2O [EC 1.14.13.231]. Catalysed by tetracycline 11a-monooxygenase, tetracycline resistance protein (tetX, K18221).
  Oxytetracycline => 11a-Hydroxyoxytetracycline. Reaction R11525: Oxytetracycline + NADPH + H+ + Oxygen <=> 11a-Hydroxyoxytetracycline + NADP+ + H2O [EC 1.14.13.231]. Catalysed by tetracycline 11a-monooxygenase, tetracycline resistance protein (tetX, K18221).
  Chlortetracycline => 11a-Hydroxy-7-chlortetracycline. Reaction R11526: Chlortetracycline + NADPH + H+ + Oxygen <=> 11a-Hydroxy-7-chlortetracycline + NADP+ + H2O [EC 1.14.13.231]. Catalysed by tetracycline 11a-monooxygenase, tetracycline resistance protein (tetX, K18221).
  Malonyl-[acyl-carrier protein] => Malonamoyl-[acyl-carrier protein]. Reaction R11515: ATP + Malonyl-[acyl-carrier protein] + L-Glutamine + H2O <=> AMP + Diphosphate + Malonamoyl-[acyl-carrier protein] + L-Glutamate [EC 6.3.5.-]. Catalysed by amidotransferase (oxyD, K14244).
  Malonyl-CoA + Malonamoyl-[acyl-carrier protein] => 18-Carbamoyl-3,5,7,9,11,13,15,17-octaoxooctadecanoyl-[acp]. Reaction R11516: Malonamoyl-[acyl-carrier protein] + 8 Malonyl-CoA <=> 18-Carbamoyl-3,5,7,9,11,13,15,17-octaoxooctadecanoyl-[acp] + 8 CO2 + 8 CoA [EC 2.3.1.260]. Catalysed by minimal PKS ketosynthase (KS/KS alpha) (actI1, oxyA, K05551); minimal PKS chain-length factor (CLF/KS beta) (actI2, oxyB, K05552); minimal PKS acyl carrier protein (actI3, oxyC, K05553).
  18-Carbamoyl-3,5,7,9,11,13,15,17-octaoxooctadecanoyl-[acp] => C-9 Reduced nonaketamide. Reaction R06642: 18-Carbamoyl-3,5,7,9,11,13,15,17-octaoxooctadecanoyl-[acp] + NADPH + H+ <=> C-9 Reduced nonaketamide + NADP+ [EC 1.1.1.-]. Catalysed by ketoreductase (actIII, oxyJ, K12420).
  C-9 Reduced nonaketamide => Nonaketamide monocyclic intermediate. Reaction R09187: C-9 Reduced nonaketamide <=> Nonaketamide monocyclic intermediate + 2 H2O [EC 4.2.1.-]. Catalysed by bifunctional cyclase/aromatase (oxyK, K14249).
  Reaction R09188: Nonaketamide monocyclic intermediate <=> Nonaketamide tricyclic intermediate. Catalysed by cyclase (oxyN, snoaM, K14250).
  Reaction R09196: Nonaketamide tricyclic intermediate <=> Pretetramid.

Other orthologs on the map:
  flavin reductase (NADH) (ctcQ, K21297) [EC 1.5.1.36]

Modules:
  Type II polyketide backbone biosynthesis, acyl-CoA + malonyl-CoA => polyketide (M00778)
  Tetracycline/oxytetracycline biosynthesis, pretetramide => tetracycline/oxytetracycline (M00780)
  Chlortetracycline biosynthesis, pretetramide => chlortetracycline (M00823)

Related pathways:
  Biosynthesis of type II polyketide backbone (map01056)
  Tetracyclines (map07019)

Cross-references:
  GO: 0043644

References:
  Petkovic H et al. Genetics of Streptomyces rimosus, the oxytetracycline producer. Microbiol Mol Biol Rev 70:704-28 (2006) doi:10.1128/MMBR.00004-06
  Pickens LB and Tang Y. Oxytetracycline biosynthesis. J Biol Chem 285:27509-15 (2010) doi:10.1074/jbc.R110.130419
  Zhang W et al. Engineered biosynthesis of a novel amidated polyketide, using the malonamyl-specific initiation module from the oxytetracycline polyketide synthase. Appl Environ Microbiol 72:2573-80 (2006) doi:10.1128/AEM.72.4.2573-2580.2006
  Dewick PM. Medicinal Natural Products: A Biosynthetic Approach, Second Edition John Wiley and Sons (2001)
  Miller PA and Hash JH. S-adenosylmethionine:dedimethylamino-4-aminoanhydrotetracycline N-methyltransferase. Methods Enzymol 43:603-6 (1975) PMID:1134373
  Miller PA and Hash JH. ADP; tetracyclin 5a(11a)dehydrogenase. Methods Enzymol 43:606-7 (1975) PMID:1134374
  Wang P et al. Identification of OxyE as an ancillary oxygenase during tetracycline biosynthesis. Chembiochem 10:1544-50 (2009) doi:10.1002/cbic.200900122
  Zhang W et al. Identifying the minimal enzymes required for anhydrotetracycline biosynthesis. J Am Chem Soc 130:6068-9 (2008) doi:10.1021/ja800951e
  Petkovic H et al. Disruption of an aromatase/cyclase from the oxytetracycline gene cluster of Streptomyces rimosus results in production of novel polyketides with shorter chain lengths. J Biol Chem 274:32829-34 (1999) doi:10.1016/S0021-9258(17)46583-5
  Peric-Concha N et al. Ablation of the otcC gene encoding a post-polyketide hydroxylase from the oxytetracyline biosynthetic pathway in Streptomyces rimosus results in novel polyketides with altered chain length. J Biol Chem 280:37455-60 (2005) doi:10.1074/jbc.M503191200
  Zhang W et al. Investigation of early tailoring reactions in the oxytetracycline biosynthetic pathway. J Biol Chem 282:25717-25 (2007) doi:10.1074/jbc.M703437200
  Kim ES et al. Sequences of the oxytetracycline polyketide synthase-encoding otc genes from Streptomyces rimosus. Gene 141:141-2 (1994) PMID:8163168
  Dairi T et al. Cloning and nucleotide sequence of the gene responsible for chlorination of tetracycline. Biosci Biotechnol Biochem 59:1099-106 (1995) PMID:7612997
  Wang P et al. Uncovering the enzymes that catalyze the final steps in oxytetracycline biosynthesis. J Am Chem Soc 135:7138-41 (2013) doi:10.1021/ja403516u
  Zhu T et al. Deciphering and engineering of the final step halogenase for improved chlortetracycline biosynthesis in industrial Streptomyces aureofaciens. Metab Eng 19:69-78 (2013) doi:10.1016/j.ymben.2013.06.003
  Yang W et al. TetX is a flavin-dependent monooxygenase conferring resistance to tetracycline antibiotics. J Biol Chem 279:52346-52 (2004) doi:10.1074/jbc.M409573200
  PubMed ids linked to this entry: 10551844, 1134373, 1134374, 15452119, 16148009, 16597959, 16959966, 17631493, 18422316, 19472250, 20522541, 23621493, 23800859, 7612997, 8163168
